Left side:
- rifamycin SV hemiaminal [rifamycin SV hemiaminal(1−)]: CHEBI:142726; formula C37H46NO13, charge -1; SMILES CO[C@H]1/C=C/O[C@@]2(C)Oc3c(C)c([O-])c4c(c3C2=O)C(O)=CC(O)(NC(=O)/C(C)=C\C=C\[C@H](C)[C@H](O)[C@@H](C)[C@@H](O)[C@@H](C)[C@H](OC(C)=O)[C@@H]1C)C4=O
Right side:
- rifamycin SV ortho-naphthoquinone carboxamide [rifamycin SV ortho-naphthoquinone carboxamide(2−)]: CHEBI:142727; formula C37H45NO13, charge -2; SMILES CO[C@@H](/C=C/O[C@@]1(C)Oc2c(C)c([O-])c3c(c2C1=O)C([O-])=CC(=O)C3=O)[C@@H](C)[C@@H](OC(C)=O)[C@H](C)[C@H](O)[C@H](C)[C@@H](O)[C@@H](C)/C=C/C=C(/C)C(N)=O
- H(+) [hydron]: CHEBI:15378; formula H, charge 1; SMILES [H+]
Reaction SMILES (left to right): CO[C@H]1/C=C/O[C@@]2(C)OC3=C(C)C([O-])=C4C(=O)C(O)(C=C(O)C4=C3C2=O)NC(=O)/C(C)=C\C=C\[C@H](C)[C@H](O)[C@@H](C)[C@@H](O)[C@@H](C)[C@H](OC(C)=O)[C@@H]1C>>CO[C@@H](/C=C/O[C@@]1(C)OC2=C(C)C([O-])=C3C(=O)C(=O)C=C([O-])C3=C2C1=O)[C@@H](C)[C@@H](OC(C)=O)[C@H](C)[C@H](O)[C@H](C)[C@@H](O)[C@@H](C)/C=C/C=C(/C)C(N)=O.[H+]
Status: approved, chemically balanced.

Literature: PMID:29398560

These participants make up RHEA:58648: rifamycin SV hemiaminal = rifamycin SV ortho-naphthoquinone carboxamide + H(+)
Comment: RHEA:58648 part of RHEA:58676
